Candidate Homo sapiens genes, from OCR of the figure and alias matching: ARAF, BRAF, RAF1, MAP2K1, MAP2K2, AKT2, AKT3, AKT1, MAPK3, MAPK1

Caption: Oncogenic H-Ras plays a major role in tumor transformation via two major pathways, PI3K/AKT and MEK/ERK [,]. H-Ras recruits intracellular Gal-1 from the cytosol. This interaction enhances H-Ras-mediated cell transformation. Since Gal-1 has no effect on the membrane localization of inactive H-Ras, Ras activation, via GTP binding is needed for the H-Ras/Gal-1 interaction. Gal-1 is then able to enhance H-Ras-GTP, leading to an increase in Raf-1 recruitment, which culminates in a sustained activation of the MEK-ERK pathway and enhanced cell transformation [].
Paper: Galectins and Ovarian Cancer. Chisa Shimada, et al. Cancers (Basel). 2020 Jun;12(6):1421. PMC7352943, Figure 2
Pathway figure: Oncogenic H-Ras plays a major role in tumor transformation via two major pathways, PI3K/AKT and MEK/ERK
